MNXR200569: reaction in the MetaNetX namespace

Reaction: a DNA:RNA duplex + ATP + H2O = ADP + a single stranded DNA + RNA + phosphate
Not balanced or not checked.
Compounds:
- a DNA:RNA duplex (MNXM1566371; metacycM:DNA-RNA-duplexes)
- ATP (MNXM3; chebi:30616), C10H12N5O13P3, charge -4, SMILES NC1=NC=NC2=C1N=CN2[C@@H]1O[C@H](COP(=O)([O-])OP(=O)([O-])OP(=O)([O-])[O-])[C@@H](O)[C@H]1O
- H2O (WATER; mnx:WATER), H2O, charge 0, SMILES [H]O[H]
- ADP (MNXM40333; chebi:456216), C10H12N5O10P2, charge -3, SMILES NC1=NC=NC2=C1N=CN2[C@@H]1O[C@H](COP(=O)([O-])OP(=O)([O-])[O-])[C@@H](O)[C@H]1O
- a single stranded DNA (MNXM82158; metacycM:Single-Stranded-DNAs), C15H21O19P4*5, charge -4, SMILES [*]OP(=O)([O-])OC[C@H]1O[C@@H]([*])C[C@@H]1OP(=O)([O-])OC[C@H]1O[C@@H]([*])C[C@@H]1OP(=O)([O-])OC[C@H]1O[C@@H]([*])C[C@@H]1OP(=O)([O-])O[*]
- RNA (MNXM90337; keggC:C00046), C15H26O19P3*3, charge 0, SMILES [*][C@@H]1O[C@H](COP(=O)(O)O[C@H]2[C@@H](O)[C@H]([*])O[C@@H]2COP(=O)(O)O[C@H]2[C@@H](O)[C@H]([*])O[C@@H]2COP(=O)(O)O)[C@@H](O)[C@H]1O
- phosphate (MNXM9; chebi:43474), HO4P, charge -2, SMILES [H]OP(=O)([O-])[O-]
EC numbers: 5.6.2

The same reaction in each source database:
- MetaCyc RXN0-7388: a DNA:RNA duplex + ATP + H2O => a single stranded DNA + a ribonucleic acid + ADP + phosphate
